Enzyme: D-fuconate dehydratase
EC 4.2.1.67
Class: Lyases > Carbon-oxygen lyases > Hydro-lyases
Systematic name: D-fuconate hydro-lyase (2-dehydro-3-deoxy-D-fuconate-forming)
Also called: D-fuconate hydro-lyase

[Reaction]
- D-fuconate = 2-dehydro-3-deoxy-D-fuconate + H2O

[Reactions in KEGG]
- D-Fuconate <=> 2-Dehydro-3-deoxy-D-fuconate + H2O (R03671)

[Substrates]
- D-fuconate

[Products]
- 2-dehydro-3-deoxy-D-fuconate; H2O

[Comment]
- Also acts on L-arabinonate.

[History]
- EC 4.2.1.67 created 1976

[References]
- Dahms AS and Anderson RL. D-Fucose metabolism in a pseudomonad. 3. Conversion of D-fuconate to 2-keto-3-deoxy-D-fuconate by a dehydratase. J Biol Chem 247:2233-7 (1972) PMID:4335868
